# ataxia-telangiectasia

Organism: Homo sapiens
Source: PhosphoSitePlus disease-associated sites

Proteins with decreased modification (4):
- TP53 (tumor protein p53): S15-p decreased; PMID 9733515
- ABL1 (ABL proto-oncogene 1, non-receptor tyrosine kinase): S446-p decreased; PMID 9168116
- TP53BP1 (tumor protein p53 binding protein 1): S25-p decreased; PMID 19876065
- BRCA1 (BRCA1 DNA repair associated): S1387-p decreased; S1423-p decreased; S1457-p decreased; PMID 10866324
